Relations of Homo sapiens ZNF691 in Comparative Toxicogenomics Database, through Pathway Commons
Gene-to-gene relations here were derived automatically, often by joining two papers through a shared chemical. They need not mean that one gene acts on the other.

ZNF691 is affected by (-)-epigallocatechin 3-gallate [PMID 22079256]; CGP 52608 [PMID 28238834]; Delta(9)-tetrahydrocannabinol [PMID 29691375]; FR900359 [PMID 37730182]; Vincristine [PMID 23649840]; aflatoxin B1 [PMID 27153756]; atrazine [PMID 22378314]; benzo[a]pyrene [PMID 27901495]; bisphenol A [PMID 25181051, 36232920]; butanal [PMID 26079696]; caffeine [PMID 35688186]; cisplatin [PMID 27392435]; doxorubicin [PMID 29803840]; iron dichloride [PMID 35984750]; ozone [PMID 35430440]; potassium chromate [PMID 22079256]; valproic acid [PMID 29154799].
ZNF691 is in a complex with RORA.